pyruvate fermentation to acetate III (PWY-5483)

Organism: Pseudomonas aeruginosa PAO1
Source: PAMDB

Proteins:
probable acetyl-coa synthetase (PA3568)

Metabolites:
ATP; acetate; phosphate; ADP; coenzyme+A; pyruvate; acetyl-CoA; CO2; H+